Significantly changed pathways based on the enrichment analysis
Untargeted metabolomics unveils metabolic biomarkers in HFpEF. Dongqin Duan, et al. Front Mol Biosci. 2025;12(NA). PMC12583173, F5

Significantly changed pathways based on the enrichment analysis. KEGG network diagram positive (A) and negative (B) ion modes. (Note: Red dots represent a metabolic pathway, yellow dots represent information about a substance-related regulatory enzyme, green dots represent a background substance of a metabolic pathway, purple dots represent information about a class of substance molecular modules, blue dots represent a chemical interaction reaction of a substance, and green squares represent differential substances obtained in this comparison)
